Type: synthetic organic, approved drug

Targets:
1. κ receptor [OPRK1] (agonist, partial agonist; pKi 9.9; human; PMID 18674902)
2. μ receptor [OPRM1] (agonist, partial agonist; pKi 9.9; human; PMID 18674902)

Ligand: butorphanol